GDP-N-formyl-alpha-D-perosamine biosynthesis (MetaCyc pathway; reactions matched in BKMS-react)

1. GDP-alpha-D-mannose = GDP-4-dehydro-alpha-D-rhamnose + H2O
   enzyme: GDP-mannose 4,6-dehydratase (EC 4.2.1.47) [Homo sapiens GMDS; Mus musculus Gmds; Escherichia coli K-12 gmd; Arabidopsis thaliana GMD1, MUR1]
   note: natural substrates
   ids: KEGG R00888; MetaCyc GDPMANDEHYDRA-RXN; SABIO-RK 588; BRENDA BR426
2. GDP-alpha-D-perosamine + 2-oxoglutarate = GDP-4-dehydro-alpha-D-rhamnose + L-glutamate
   enzyme: GDP-perosamine synthase (EC 2.6.1.102)
   note: natural substrates
   ids: MetaCyc RXN-8953; BRENDA BR50674
3. 10-Formyltetrahydrofolate + GDP-4-amino-4,6-dideoxy-alpha-D-mannose <=> Tetrahydrofolate + GDP-N-formyl-alpha-D-perosamine
   enzyme: GDP-perosamine N-formyltransferase (EC 2.1.2.14)
   note: natural substrates
   ids: MetaCyc RXN-22422; BRENDA BR53283
Gene names in square brackets are Swiss-Prot proteins with that EC number.